iECW_1372: Histidine Metabolism
Organism: Escherichia coli W
10 reactions and 9 genes.

1. Phosphoribosylpyrophosphate synthetase, EC 2.7.6.1
   ATP + Alpha-D-Ribose 5-phosphate ⇌ AMP + H+ + 5-Phospho-alpha-D-ribose 1-diphosphate  (cytosol)
   Genes: prs [ECW_m1293]

2. ATP phosphoribosyltransferase, EC 2.4.2.17
   ATP + 5-Phospho-alpha-D-ribose 1-diphosphate → Diphosphate + 1-(5-Phosphoribosyl)-ATP  (cytosol)
   Genes: hisG [ECW_m2179]

3. Phosphoribosyl-ATP pyrophosphatase, EC 3.6.1.31
   H2O + 1-(5-Phosphoribosyl)-ATP → H+ + Diphosphate + 1-(5-Phosphoribosyl)-AMP  (cytosol)
   Genes: hisI [ECW_m2186]

4. Phosphoribosyl-AMP cyclohydrolase, EC 3.5.4.19
   H2O + 1-(5-Phosphoribosyl)-AMP → 1-(5-Phosphoribosyl)-5-[(5-phosphoribosylamino)methylideneamino]imidazole-4-carboxamide  (cytosol)
   Genes: hisI [ECW_m2186]

5. 1-(5-phosphoribosyl)-5-[(5-phosphoribosylamino)methylideneamino)imidazole-4-carboxamide isomerase, EC 5.3.1.16
   1-(5-Phosphoribosyl)-5-[(5-phosphoribosylamino)methylideneamino]imidazole-4-carboxamide ⇌ 5-[(5-phospho-1-deoxyribulos-1-ylamino)methylideneamino]-1-(5-phosphoribosyl)imidazole-4-carboxamide  (cytosol)
   Genes: hisA [ECW_m2184]

6. Imidazole-glycerol-3-phosphate synthase, EC 4.1.3.-, 2.4.2.-
   L-Glutamine + 5-[(5-phospho-1-deoxyribulos-1-ylamino)methylideneamino]-1-(5-phosphoribosyl)imidazole-4-carboxamide → 5-Amino-1-(5-Phospho-D-ribosyl)imidazole-4-carboxamide + D-erythro-1-(Imidazol-4-yl)glycerol 3-phosphate + L-Glutamate + H+  (cytosol)
   Genes: hisH [ECW_m2183] and hisF [ECW_m2185]

7. Imidazoleglycerol-phosphate dehydratase, EC 4.2.1.19
   D-erythro-1-(Imidazol-4-yl)glycerol 3-phosphate → H2O + 3-(Imidazol-4-yl)-2-oxopropyl phosphate  (cytosol)
   Genes: hisB [ECW_m2182]

8. Histidinol-phosphate transaminase, EC 2.6.1.9
   L-Glutamate + 3-(Imidazol-4-yl)-2-oxopropyl phosphate → 2-Oxoglutarate + L-Histidinol phosphate  (cytosol)
   Genes: hisC [ECW_m2181]

9. Histidinol-phosphatase, EC 3.1.3.15
   H2O + L-Histidinol phosphate → L-Histidinol + Phosphate  (cytosol)
   Genes: hisB [ECW_m2182]

10. Histidinol dehydrogenase, EC 1.1.1.23
   H2O + L-Histidinol + 2 NAD+ → 3 H+ + L-Histidine + 2 NADH  (cytosol)
   Genes: hisD [ECW_m2180]